# Pyridoxalphosphate-6-azophenyl-2',4'-disulfonic acid
KEGG compound C13745
Also called: PPADS

[Properties]
- Formula: C14H14N3O12PS2
- Exact mass: 510.9757
- Mol weight: 511.38

[Cross-references]
- CAS: 149017-66-3
- PubChem: 586334
- ChEBI: 34941
- PDB-CCD: UO6[PDBj]
- NIKKAJI: J508.318D
